Pathway figure: Evaluating Chemicals for Thyroid Disruption: Opportunities and Challenges with in Vitro Testing and Adverse Outcome Pathway Approaches
Paper: Evaluating Chemicals for Thyroid Disruption: Opportunities and Challenges with in Vitro Testing and Adverse Outcome Pathway Approaches. Pamela D. Noyes, et al. Environ Health Perspect. 2019 Sep;127(9):095001. PMC6791490, F3
Text mining of the figure suggests these Homo sapiens genes: TPO, TRB, TRH, TRHR, TH, TSHR, AHR
Text mining of the figure suggests these Mus musculus genes: Tpo, Trh, Trhr, Th, Tshr, tor, Ahr

Caption: Adverse outcome pathways (AOPs) for select chemical pathways of thyroid disruption, including (A) rat thyroid follicular cell tumors linked to chemical inhibition of TPO; (B) impaired cognitive functioning in mammals linked to chemical inhibition of TPO; and (C) hearing deficits in mammals linked to inductions of TH catabolic pathways. In the left-hand column, MIE boxes activated for a given pathway are shown with solid borders (shaded green) and KEs in the AOPs are shown as boxes with striped background (shaded orange). The causative KE in the formation of rat thyroid tumors (A) is increasing TSH (shown with thick borders and striped background and shaded orange) leading to hypothalamic–pituitary compensatory feedback responses shown in left-hand MIE boxes and downstream thyroid hypertrophy and hyperplasia with striped background (and also shaded orange). In contrast, elevated TSH (shown with a dashed border) has not been shown as a causative KE in chemical inhibition of TPO leading to cognitive impairments in mammals (B) or chemical activation of the hepatic xenobiotic NR response cascade leading to mammalian hearing deficits (C). References supporting these AOPs can be found in . ↔, no change from reference controls; AhR, aryl hydrocarbon receptor; CAR, constitutive androstane receptor; KE, key event; MIE, molecular initiating event; NR, nuclear receptor; PXR, pregnane X receptor; T3, 3,3ʹ,5-triiodothyronine; T4, thyroxine; TPO, thyroperoxidase; TH, thyroid hormone; TR, thyroid hormone receptor; TRH, thyrotropin releasing hormone; TRHR, thyrotropin releasing hormone receptor; TSH, thyroid stimulating hormone; TSHR, thyroid stimulating hormone receptor; UDPGT, uridine diphosphate glucuronosyltransferase.
